MNXR171158: reaction in the MetaNetX namespace

Reaction: (9Z)-octadecenamide + glyoxylate = N-(9Z-octadecenoyl)-(2S)-hydroxyglycine
Mass and charge balanced.
Compounds:
- (9Z)-octadecenamide (MNXM5250; chebi:116314), C18H35NO, charge 0, SMILES CCCCCCCC/C=C\CCCCCCCC(N)=O
- glyoxylate (MNXM69; chebi:36655), C2HO3, charge -1, SMILES O=CC(=O)[O-]
- N-(9Z-octadecenoyl)-(2S)-hydroxyglycine (MNXM746803; chebi:142696), C20H36NO4, charge -1, SMILES CCCCCCCC/C=C\CCCCCCCC(=O)N[C@@H](O)C(=O)[O-]

The same reaction in each source database:
- Rhea 58636: N-(9Z-octadecenoyl)-(2S)-hydroxyglycine = (9Z)-octadecenamide + glyoxylate
